Candidate Homo sapiens genes, from OCR of the figure and alias matching: TRPC1, EGFR, ORAI1, EGF, STIM1
Candidate Mus musculus genes, from OCR of the figure and alias matching: Trpc1, Egfr, Orai1, Egf, Rac1, Stim1

Caption: This model suggests three positive feedback loops: 1) STIM1 following its phosphorylation by EGF stimulation and Akt, is the trigger of SOCE and promotes migration mediated by the translocation of TRPC1 and Orai1 into lipid rafts where SK3 is concentrated. 2) The Orai1/TRPC1/SK3 channel complex promotes SOCE, which enhances P-Akt leading to the phosphorylation of STIM1, that may promote SOCE and 3) P-Akt activates Rac1, which enhances SOCE and in turn P-Akt. These loops operated toward the same goal: enhancing SOCE and SK3-dependent cell migration.
Paper: SK3/TRPC1/Orai1 complex regulates SOCE-dependent colon cancer cell migration: a novel opportunity to modulate anti-EGFR mAb action by the alkyl-lipid Ohmline. Maxime Guéguinou, et al. Oncotarget. 2016 Jun 14;7(24):36168-36184. PMC5094991, F7
Pathway figure: SK3/TRPC1/Orai1 complex regulates SOCE-dependent colon cancer cell migration: a novel opportunity to modulate anti-EGFR mAb action by the alkyl-lipid Ohmline
